Left side:
- 14,15-epoxy-(5Z,8Z,11Z)-eicosatrienoate [14,15-EET(1−)]: CHEBI:84024; formula C20H31O3, charge -1; SMILES CCCCCC1OC1C/C=C\C/C=C\C/C=C\CCCC(=O)[O-]
- reduced [NADPH--hemoprotein reductase]: GENERIC:11964; reactive part FMNH2 (CHEBI:57618)
- O2 [dioxygen]: CHEBI:15379; formula O2, charge 0; SMILES O=O
Right side:
- 20-hydroxy-14,15-epoxy-(5Z,8Z,11Z)-eicosatrienoate [14,15-epoxy-20-hydroxy-(5Z,8Z,11Z)-icosatrienoate]: CHEBI:137476; formula C20H31O4, charge -1; SMILES O=C([O-])CCC/C=C\C/C=C\C/C=C\CC1OC1CCCCCO
- oxidized [NADPH--hemoprotein reductase]: GENERIC:11965; reactive part FMN (CHEBI:58210)
- H2O [water]: CHEBI:15377; formula H2O, charge 0; SMILES O
- H(+) [hydron]: CHEBI:15378; formula H, charge 1; SMILES [H+]
Reaction SMILES (left to right): CCCCCC1OC1C/C=C\C/C=C\C/C=C\CCCC(=O)[O-].CC1=C(C)C=C2C(=C1)NC1=C(NC(=O)NC1=O)N2C[C@H](O)[C@H](O)[C@H](O)COP(=O)([O-])[O-].O=O>>O=C([O-])CCC/C=C\C/C=C\C/C=C\CC1OC1CCCCCO.CC1=C(C)C=C2C(=C1)/N=C1/C(=O)[N-]C(=O)N=C1N2C[C@H](O)[C@H](O)[C@H](O)COP(=O)([O-])[O-].[H]O[H].[H+]
Status: approved, chemically balanced.

Enzymes curated in Swiss-Prot (1 proteins, 1 organisms):
- Homo sapiens (Human): CYP4F3, Cytochrome P450 4F3 (Q08477; physiological direction left-to-right; experimental; PMID:15145985)

Literature: PMID:15145985

These participants make up RHEA:53580: 14,15-epoxy-(5Z,8Z,11Z)-eicosatrienoate + reduced [NADPH--hemoprotein reductase] + O2 = 20-hydroxy-14,15-epoxy-(5Z,8Z,11Z)-eicosatrienoate + oxidized [NADPH--hemoprotein reductase] + H2O + H(+)
